EC 3.4.24.13: IgA-specific metalloendopeptidase

Other names: IgA protease; immunoglobulin A1 proteinase
Class: Hydrolases (EC 3.-.-.-) > Acting on peptide bonds (peptidases) (EC 3.4.-.-) > Metalloendopeptidases (EC 3.4.24.-)
Reaction catalysed:
- Cleavage of Pro-|-Thr bond in the hinge region of the heavy chain of human IgA
Comments:
- Found in several pathogenic species of Streptococcus such as S.sanguis and S.pneumoniae.
- There is also an IgA-specific prolyl endopeptidase of serine-type (see EC 3.4.21.72).
- Belongs to peptidase family M26.
Cofactors recorded on its proteins: Zn(2+) (4)

Swiss-Prot proteins (4 in 4 organisms):
- Streptococcus pneumoniae: iga (Q54875)
- Streptococcus pneumoniae (strain ATCC BAA-255 / R6): iga (Q59947)
- Streptococcus pneumoniae serotype 4 (strain ATCC BAA-334 / TIGR4): iga (Q97QP7)
- Streptococcus sanguinis: iga (Q59986)
